Candidate Caenorhabditis elegans genes, from OCR of the figure and alias matching: ced-7, ced-1, ced-6, dyn-1, ced-2, ced-5, ced-12, ced-10

Caption: The C. elegans engulfment genes and their molecular functions. (a) Two parallel and partially redundant pathways that control the engulfment of apoptotic cells in C. elegans. Members of each pathway were identified from genetic screens for mutations that impair cell-corpse removal. Each gene was placed in one of the two pathways based on the results of epistasis grouping assays and phenotype characterizations. The order of genes in each pathway was determined by epistasis analyses (for details, see text and Ref. []). The identities of the corresponding mammalian homologs are indicated inside parentheses. (b) The molecular functions and protein–protein interactions of the eight genes listed in (a). Yellow spheres coating the cell corpse represent the ‘eat me’ signal presented by cell corpses to attract engulfing cells. Among the eight proteins, CED-7 is the only one that functions in both dying and engulfing cells. All other proteins function specifically in engulfing cells for cell-corpse engulfment. CED-2, CED-5 and CED-12 form a protein complex under the plasma membrane to regulate the CED-10 Rac GTPase, which promotes cytoskeletal reorganization and pseudopod extension during engulfment. CED-5 and CED-12 function as a bipartite guanine-nucleotide-exchange factor that activates CED-10. CED-10 associates with the plasma membrane through its prenylated C terminus. Two deep blue lines, which represent a transmembrane receptor that interacts with an ‘eat me’ signal molecule and a nearby question mark indicate that the transmembrane receptor(s) expected to interact with the SH2 domain of CED-2 with its intracellular domain and activate the CED-2, -5 and –12 complex has not been identified. In the other pathway, CED-7 mediates the presentation of an ‘eat me’ signal on the surface of apoptotic cells, and might possess a different engulfment-promoting activity on the surface of engulfing cells. CED-1 is a phagocytic receptor that uses its extracellular domain to recognize the ‘eat me’ signal, clusters around the cell corpse, and uses its intracellular domain for downstream signaling. CED-6 interacts with CED-1 and functions as the adaptor of CED-1. DYN-1 is localized to the surface of pseudopods and phagosomes in a manner dependent on the functions of CED-1, -6 and -7. DYN-1 mediates the signaling of CED-1 to promote the delivery and incorporation of intracellular vesicles to pseudopods through ‘focal phagocytosis’, a mechanism that provides membrane material to support pseudopod extension. DYN-1 also mediates CED-1 signaling to promote phagosome maturation. An additional activity of CED-1 and CED-6 in actin reorganization, possibly mediated by CED-10, has also been suggested. For review, see main text and Refs [,,,,,]. Figure adapted, with permission, from Ref. [].
Paper: Phagosome maturation during the removal of apoptotic cells: receptors lead the way. Zheng Zhou, et al. Trends Cell Biol. ;18(10):474-485. PMC3125982, F2
Pathway figure: Phagosome maturation during the removal of apoptotic cells: receptors lead the way
